# Deoxyinosine
Organism: Homo sapiens

Receptors in cell-cell communication lists:
- SLC29A2 (Equilibrative nucleoside transporter 2): listed by MEBOCOST; metabolite transporter